xyloglucan degradation locus of Bacteroides ovatus (PUL0063)
============================================================

Experimentally studied polysaccharide utilization locus (dbCAN-PUL).
Substrate: xyloglucan
Direction: degradation
Organism: Bacteroides ovatus
Genome: DS264579.1, 32561-60327
Loci: BACOVA_02644-BACOVA_02659
Evidence: bicinchoninic acid (BCA) reducing-sugar assay, enzyme product analysis, affinity gel electrophoresis, isothermal titration calorimetry
PMID: 31420336
CAZyme families: GH2,GH3,GH31_4,GH43_12|CBM91,GH5_4,GH9
Paper: Adaptation of Syntenic Xyloglucan Utilization Loci of Human Gut Bacteroidetes to Polysaccharide Side Chain Diversity. 31420336, Appl Environ Microbiol. 2019 Oct 1;85(20):e01491-19. doi: 10.1128/AEM.01491-19. Print 2019 Oct 15.

Genome sequencing has revealed substantial variation in the predicted abilities of individual species within animal gut microbiota to metabolize the complex carbohydrates comprising dietary fiber. At the same time, a currently limited body of functional studies precludes a richer understanding of how dietary glycan structures affect the gut microbiota composition and community dynamics. Here, using biochemical and biophysical techniques, we identified and characterized differences among recombinant proteins from syntenic xyloglucan utilization loci (XyGUL) of three Bacteroides and one Dysgonomonas species from the human gut, which drive substrate specificity and access to distinct polysaccharide side chains. Enzymology of four syntenic glycoside hydrolase family 5 subfamily 4 (GH5_4) endo-xyloglucanases revealed surprising differences in xyloglucan (XyG) backbone cleavage specificity, including the ability of some homologs to hydrolyze congested branched positions. Further, differences in the complement of GH43 alpha-l-arabinofuranosidases and GH95 alpha-l-fucosidases among syntenic XyGUL confer distinct abilities to fully saccharify plant species-specific arabinogalactoxyloglucan and/or fucogalactoxyloglucan. Finally, characterization of highly sequence-divergent cell surface glycan-binding proteins (SGBPs) across syntenic XyGUL revealed a novel group of XyG oligosaccharide-specific SGBPs encoded within select BacteroidesIMPORTANCE The catabolism of complex carbohydrates that otherwise escape the endogenous digestive enzymes of humans and other animals drives the composition and function of the gut microbiota. Thus, detailed molecular characterization of dietary glycan utilization systems is essential both to understand the ecology of these complex communities and to manipulate their compositions, e.g., to benefit human health. Our research reveals new insight into how ubiquitous members of the human gut microbiota have evolved a set of microheterogeneous gene clusters to efficiently respond to the structural variations of plant xyloglucans. The data here will enable refined functional prediction of xyloglucan utilization among diverse environmental taxa in animal guts and beyond.

Genes in order:

BACOVA_02644, 1-2244 (-): CAZyme, GH3
BACOVA_02645, 2252-4807 (-): CAZyme, GH2
BACOVA_02646, 4827-7691 (-): CAZyme, GH31_4
BACOVA_02648, 7834-11874 (-): transcription factor, HTH_AraC,HTH_AraC,DBD-SUPERFAMILY + 0036286,DBD-SUPERFAMILY + 0035607
BACOVA_02647, 11814-11954 (+): hypothetical protein
BACOVA_02649, 11939-13702 (-): CAZyme, GH9
BACOVA_02650, 13769-15238 (-): IPT/TIG domain protein
BACOVA_02651, 15252-16892 (-): SusD family protein
BACOVA_02652, 16904-20077 (-): transporter, TC 1.B.14.6.1
BACOVA_02653, 20103-21611 (-): CAZyme, GH5_4
BACOVA_02654, 21784-23364 (-): CAZyme, GH43_12 + CBM91
BACOVA_02655, 23382-23486 (-): hypothetical protein
BACOVA_02656, 23533-24993 (-): CAZyme, GH43_12 + CBM91
BACOVA_02657, 25001-25222 (+): hypothetical protein
BACOVA_02658, 25067-25195 (-): hypothetical protein
BACOVA_02659, 25407-27767 (+): CAZyme, GH3